L-asparagine biosynthesis in Lactobacillus acidophilus (strain ATCC 700396 / NCK56 / N2 / NCFM)

Class: Amino-acid biosynthesis

Sub-pathway: L-asparagine from L-aspartate (ammonia route)
Step 1 of 1: Aspartate--ammonia ligase, gene asnA (LBA1896), UniProt Q5FHY0, EC 6.3.1.1
  L-aspartate + NH4(+) + ATP = L-asparagine + AMP + diphosphate + H(+) [RHEA:11372]
  Location: Cytoplasm
  Evidence for the pathway: by sequence model
